Feist2007_EcMetabol_flux2 (BioModels MODEL3023641273): Transport  Outer Membrane Porin (part 2 of 2)
Organism: Escherichia coli
247 reactions and 4 genes.

123. Glycine betaine transport via diffusion extracellular to periplasm (GLYBtex)
   Glycine betaine [extra_organism] <=> Glycine betaine [periplasm]
   Genes: phoE or ompF or ompN or ompC

124. Glycerol 2 phosphate transport via diffusion extracellular to periplasm (GLYC2Ptex)
   Glycerol 2 phosphate [extra_organism] <=> Glycerol 2 phosphate [periplasm]
   Genes: phoE or ompF or ompN or ompC

125. Glycerol 3 phosphate transport via diffusion extracellular to periplasm (GLYC3Ptex)
   Glycerol 3 phosphate [extra_organism] <=> Glycerol 3 phosphate [periplasm]
   Genes: phoE or ompF or ompN or ompC

126. D glycerate transport via diffusion extracellular to periplasm (GLYCAtex)
   R Glycerate [extra_organism] <=> R Glycerate [periplasm]
   Genes: phoE or ompF or ompN or ompC

127. glycolate transport via diffusion extracellular to periplasm (GLYCLTtex)
   Glycolate [extra_organism] <=> Glycolate [periplasm]
   Genes: phoE or ompF or ompN or ompC

128. glycerol transport via diffusion extracellular to periplasm (GLYCtex)
   Glycerol [extra_organism] <=> Glycerol [periplasm]
   Genes: phoE or ompF or ompN or ompC

129. Glycine transport via diffusion extracellular to periplasm (GLYtex)
   Glycine [extra_organism] <=> Glycine [periplasm]
   Genes: phoE or ompF or ompN or ompC

130. GMP transport via diffusion extracellular to periplasm (GMPtex)
   GMP [extra_organism] <=> GMP [periplasm]
   Genes: phoE or ompF or ompN or ompC

131. guanosine transport via diffusion extracellular to periplasm (GSNtex)
   Guanosine [extra_organism] <=> Guanosine [periplasm]
   Genes: phoE or ompF or ompN or ompC

132. glutathione ox transport via diffusion extracellular to periplasm (GTHOXtex)
   Oxidized glutathione [extra_organism] <=> Oxidized glutathione [periplasm]
   Genes: phoE or ompF or ompN or ompC

133. glutathione transport via diffusion extracellular to periplasm (GTHRDtex)
   Reduced glutathione [extra_organism] <=> Reduced glutathione [periplasm]
   Genes: phoE or ompF or ompN or ompC

134. GTP transport via diffusion extracellular to periplasm (GTPtex)
   GTP [extra_organism] <=> GTP [periplasm]
   Genes: phoE or ompF or ompN or ompC

135. hydrogen peroxide transport via diffusion external (H2O2tex)
   Hydrogen peroxide [extra_organism] <=> Hydrogen peroxide [periplasm]
   Genes: phoE or ompF or ompN or ompC

136. h2s transport via diffusion extracellular to periplasm (H2Stex)
   Hydrogen sulfide [extra_organism] <=> Hydrogen sulfide [periplasm]
   Genes: phoE or ompF or ompN or ompC

137. hydrogen transport via diffusion extracellular to periplasm (H2tex)
   H2 [extra_organism] <=> H2 [periplasm]
   Genes: phoE or ompF or ompN or ompC

138. 3 hydroxycinnamic acid transport via diffusion extracellular to periplasm (HCINNMtex)
   3 hydroxycinnamic acid [extra_organism] <=> 3 hydroxycinnamic acid [periplasm]
   Genes: phoE or ompF or ompN or ompC

139. mercury Hg2 transport via diffusion extracellular to periplasm (HG2tex)
   Hg2 [extra_organism] <=> Hg2 [periplasm]
   Genes: phoE or ompF or ompN or ompC

140. L histidine transport via diffusion extracellular to periplasm (HIStex)
   L Histidine [extra_organism] <=> L Histidine [periplasm]
   Genes: phoE or ompF or ompN or ompC

141. L homoserine transport via diffusion extracellular to periplasm (HOMtex)
   L Homoserine [extra_organism] <=> L Homoserine [periplasm]
   Genes: phoE or ompF or ompN or ompC

142. 3 3 hydroxyphenyl propionate transport via diffusion extracellular to periplasm (HPPPNtex)
   3 3 hydroxy phenyl propionate [extra_organism] <=> 3 3 hydroxy phenyl propionate [periplasm]
   Genes: phoE or ompF or ompN or ompC

143. Hexanoate transport via diffusion extracellular to periplasm (HXAtex)
   Hexanoate n C60 [extra_organism] <=> Hexanoate n C60 [periplasm]
   Genes: phoE or ompF or ompN or ompC

144. Hypoxanthine transport via diffusion extracellular to periplasm (HYXNtex)
   Hypoxanthine [extra_organism] <=> Hypoxanthine [periplasm]
   Genes: phoE or ompF or ompN or ompC

145. proton transport via diffusion extracellular to periplasm (Htex)
   H [extra_organism] <=> H [periplasm]
   Genes: ompF or ompN or ompC or phoE

146. L idonate transport via diffusion extracellular to periplasm (IDONtex)
   L Idonate [extra_organism] <=> L Idonate [periplasm]
   Genes: phoE or ompF or ompN or ompC

147. L isoleucine transport via diffusion extracellular to periplasm (ILEtex)
   L Isoleucine [extra_organism] <=> L Isoleucine [periplasm]
   Genes: phoE or ompF or ompN or ompC

148. IMP transport via diffusion extracellular to periplasm (IMPtex)
   IMP [extra_organism] <=> IMP [periplasm]
   Genes: phoE or ompF or ompN or ompC

149. Indole transport via diffusion extracellular to periplasm (INDOLEtex)
   Indole [extra_organism] <=> Indole [periplasm]
   Genes: phoE or ompF or ompN or ompC

150. inositol transport via diffusion extracellular to periplasm (INSTtex)
   myo Inositol [extra_organism] <=> myo Inositol [periplasm]
   Genes: phoE or ompF or ompN or ompC

151. isethionate transport via diffusion extracellular to periplasm (ISETACtex)
   Isethionic acid [extra_organism] <=> Isethionic acid [periplasm]
   Genes: phoE or ompF or ompN or ompC

152. potassium transport via diffusion extracellular to periplasm (Ktex)
   potassium [extra_organism] <=> potassium [periplasm]
   Genes: phoE or ompF or ompN or ompC

153. Lactose transport via diffusion extracellular to periplasm (LCTStex)
   Lactose [extra_organism] <=> Lactose [periplasm]
   Genes: phoE or ompF or ompN or ompC

154. L leucine transport via diffusion extracellular to periplasm (LEUtex)
   L Leucine [extra_organism] <=> L Leucine [periplasm]
   Genes: phoE or ompF or ompN or ompC

155. L lysine transport via diffusion extracellular to periplasm (LYStex)
   L Lysine [extra_organism] <=> L Lysine [periplasm]
   Genes: phoE or ompF or ompN or ompC

156. L Lyxose transport via diffusion extracellular to periplasm (LYXtex)
   L Lyxose [extra_organism] <=> L Lyxose [periplasm]
   Genes: phoE or ompF or ompN or ompC

157. L lactate transport via diffusion extracellular to periplasm (L_LACtex)
   L Lactate [extra_organism] <=> L Lactate [periplasm]
   Genes: phoE or ompF or ompN or ompC

158. D Malate transport via diffusion extracellular to periplasm (MALDtex)
   D Malate [extra_organism] <=> D Malate [periplasm]
   Genes: ompN or ompF or ompC or phoE

159. Malate transport via diffusion extracellular to periplasm (MALtex)
   L Malate [extra_organism] <=> L Malate [periplasm]
   Genes: phoE or ompF or ompN or ompC

160. Mannose 6 phosphate transport via diffusion extracellular to periplasm (MAN6Ptex)
   D Mannose 6 phosphate [extra_organism] <=> D Mannose 6 phosphate [periplasm]
   Genes: phoE or ompF or ompN or ompC

161. 2 O alpha mannosyl D glycerate transport via diffusion extracellular to periplasm (MANGLYCtex)
   2 alpha D Mannosyl D glycerate [extra_organism] <=> 2 alpha D Mannosyl D glycerate [periplasm]
   Genes: phoE or ompF or ompN or ompC

162. D mannose transport via diffusion extracellular to periplasm (MANtex)
   D Mannose [extra_organism] <=> D Mannose [periplasm]
   Genes: phoE or ompF or ompN or ompC

163. melibiose transport via diffusion extracellular to periplasm (MELIBtex)
   Melibiose [extra_organism] <=> Melibiose [periplasm]
   Genes: phoE or ompF or ompN or ompC

164. D methionine transport via diffusion extracellular to periplasm (METDtex)
   D Methionine [extra_organism] <=> D Methionine [periplasm]
   Genes: ompN or ompC or phoE or ompF

165. L methionine S oxide diffusion extracellular (METSOX1tex)
   L Methionine Sulfoxide [extra_organism] <=> L Methionine Sulfoxide [periplasm]
   Genes: phoE or ompF or ompN or ompC

166. L methionine R oxide diffusion extracellular (METSOX2tex)
   L methionine R sulfoxide [extra_organism] <=> L methionine R sulfoxide [periplasm]
   Genes: phoE or ompF or ompN or ompC

167. L methionine transport via diffusion extracellular to periplasm (METtex)
   L Methionine [extra_organism] <=> L Methionine [periplasm]
   Genes: phoE or ompF or ompN or ompC

168. magnesium Mg2 transport via diffusion extracellular to periplasm (MG2tex)
   magnesium [extra_organism] <=> magnesium [periplasm]
   Genes: phoE or ompF or ompN or ompC

169. S methyl L methionine transport via diffusion extracellular to periplasm (MMETtex)
   S Methyl L methionine [extra_organism] <=> S Methyl L methionine [periplasm]
   Genes: phoE or ompF or ompN or ompC

170. mannitol transport via diffusion extracellular to periplasm (MNLtex)
   D Mannitol [extra_organism] <=> D Mannitol [periplasm]
   Genes: phoE or ompF or ompN or ompC

171. Manganese Mn2 transport via diffusion extracellular to periplasm (MNtex)
   Mn2 [extra_organism] <=> Mn2 [periplasm]
   Genes: phoE or ompF or ompN or ompC

172. molybdate transport via diffusion extracellular to periplasm (MOBDtex)
   Molybdate [extra_organism] <=> Molybdate [periplasm]
   Genes: phoE or ompF or ompN or ompC

173. methanesulfonate transport via diffusion extracellular to periplasm (MSO3tex)
   methanesulfonate [extra_organism] <=> methanesulfonate [periplasm]
   Genes: phoE or ompF or ompN or ompC

174. nitrious oxide transport via diffusion extracellular to periplasm (N2Otex)
   Nitrous oxide [extra_organism] <=> Nitrous oxide [periplasm]
   Genes: phoE or ompF or ompN or ompC

175. Nicotinic acid transport via diffusion extracellular to periplasm (NACtex)
   Nicotinate [extra_organism] <=> Nicotinate [periplasm]
   Genes: phoE or ompF or ompN or ompC

176. sodium transport via diffusion extracellular to periplasm (NAtex)
   Sodium [extra_organism] <=> Sodium [periplasm]
   Genes: phoE or ompF or ompN or ompC

177. ammonia transport via diffusion extracellular to periplasm (NH4tex)
   Ammonium [extra_organism] <=> Ammonium [periplasm]
   Genes: phoE or ompF or ompN or ompC

178. nickel transport via diffusion extracellular to periplasm (NI2tex)
   nickel [extra_organism] <=> nickel [periplasm]
   Genes: phoE or ompF or ompN or ompC

179. NMN transport via diffusion extracellular to periplasm (NMNtex)
   NMN [extra_organism] <=> NMN [periplasm]
   Genes: phoE or ompF or ompN or ompC

180. nitrite transport via diffusion extracellular to periplasm (NO2tex)
   Nitrite [extra_organism] <=> Nitrite [periplasm]
   Genes: phoE or ompF or ompN or ompC

181. nitrate transport via diffusion extracellular to periplasm (NO3tex)
   Nitrate [extra_organism] <=> Nitrate [periplasm]
   Genes: phoE or ompF or ompC or ompN

182. nitric oxide transport via diffusion extracellular to periplasm (NOtex)
   Nitric oxide NO [extra_organism] <=> Nitric oxide NO [periplasm]
   Genes: phoE or ompF or ompN or ompC

183. superoxide anion transport via diffusion extracellular to periplasm (O2Stex)
   Superoxide anion [extra_organism] <=> Superoxide anion [periplasm]
   Genes: phoE or ompF or ompN or ompC

184. oxygen transport via diffusion extracellular to periplasm (O2tex)
   O2 [extra_organism] <=> O2 [periplasm]
   Genes: phoE or ompF or ompN or ompC

185. Octanoate transport via diffusion extracellular to periplasm (OCTAtex)
   octanoate n C80 [extra_organism] <=> octanoate n C80 [periplasm]
   Genes: phoE or ompF or ompN or ompC

186. ornithine transport via diffusion extracellular to periplasm (ORNtex)
   Ornithine [extra_organism] <=> Ornithine [periplasm]
   Genes: phoE or ompF or ompN or ompC

187. Orotate transport via diffusion extracellular to periplasm (OROTtex)
   Orotate [extra_organism] <=> Orotate [periplasm]
   Genes: ompN or ompF or phoE or ompC

188. phenethylacetaldehyde transport via diffusion extracellular to periplasm (PACALDtex)
   Phenylacetaldehyde [extra_organism] <=> Phenylacetaldehyde [periplasm]
   Genes: phoE or ompF or ompN or ompC

189. phenethylamine transport via diffusion extracellular to periplasm (PEAMNtex)
   Phenethylamine [extra_organism] <=> Phenethylamine [periplasm]
   Genes: phoE or ompF or ompN or ompC

190. L phenylalanine transport via diffusion extracellular to periplasm (PHEtex)
   L Phenylalanine [extra_organism] <=> L Phenylalanine [periplasm]
   Genes: phoE or ompF or ompN or ompC

191. phosphate transport via diffusion extracellular to periplasm (PItex)
   Phosphate [extra_organism] <=> Phosphate [periplasm]
   Genes: phoE or ompF or ompN or ompC

192. Pantothenate transport via diffusion extracellular to periplasm (PNTOtex)
   R Pantothenate [extra_organism] <=> R Pantothenate [periplasm]
   Genes: phoE or ompF or ompN or ompC

193. propanal transport via diffusion extracellular to periplasm (PPALtex)
   Propanal [extra_organism] <=> Propanal [periplasm]
   Genes: phoE or ompF or ompN or ompC

194. propionate transport via diffusion (PPAtex)
   Propionate n C30 [extra_organism] <=> Propionate n C30 [periplasm]
   Genes: ompN or ompF or ompC or phoE

195. 3 phenylpropionate transport via diffusion extracellular to periplasm (PPPNtex)
   Phenylpropanoate [extra_organism] <=> Phenylpropanoate [periplasm]
   Genes: phoE or ompF or ompN or ompC

196. Phosphonate transport via diffusion extracellular to periplasm (PPTtex)
   Phosphonate [extra_organism] <=> Phosphonate [periplasm]
   Genes: phoE or ompF or ompN or ompC

197. L Prolinylglycine transport via diffusion extracellular to periplasm (PROGLYtex)
   L Prolinylglycine [extra_organism] <=> L Prolinylglycine [periplasm]
   Genes: phoE or ompF or ompN or ompC

198. L proline transport via diffusion extracellular to periplasm (PROtex)
   L Proline [extra_organism] <=> L Proline [periplasm]
   Genes: phoE or ompF or ompN or ompC

199. psicoselysine transporter via diffusion extracellular (PSCLYStex)
   psicoselysine [extra_organism] <=> psicoselysine [periplasm]
   Genes: ompC or ompN or phoE or ompF

200. phospho L serine transport via diffusion extracellular to periplasm (PSERtex)
   O Phospho L serine [extra_organism] <=> O Phospho L serine [periplasm]
   Genes: phoE or ompF or ompN or ompC

201. putrescine transport via diffusion extracellular to periplasm (PTRCtex)
   Putrescine [extra_organism] <=> Putrescine [periplasm]
   Genes: phoE or ompF or ompN or ompC

202. pyruvate transport via diffusion extracellular to periplasm (PYRtex)
   Pyruvate [extra_organism] <=> Pyruvate [periplasm]
   Genes: phoE or ompF or ompN or ompC

203. Ribose 5 phosphate transport via diffusion extracellular to periplasm (R5Ptex)
   alpha D Ribose 5 phosphate [extra_organism] <=> alpha D Ribose 5 phosphate [periplasm]
   Genes: phoE or ompF or ompN or ompC

204. ribose transport via diffusion extracellular to periplasm (RIBtex)
   D Ribose [extra_organism] <=> D Ribose [periplasm]
   Genes: phoE or ompF or ompN or ompC

205. L rhamnose transport via diffusion extracellular to periplasm (RMNtex)
   L Rhamnose [extra_organism] <=> L Rhamnose [periplasm]
   Genes: phoE or ompF or ompN or ompC

206. D sorbitol transport via diffusion extracellular to periplasm (SBTtex)
   D Sorbitol [extra_organism] <=> D Sorbitol [periplasm]
   Genes: phoE or ompF or ompN or ompC

207. L serine transport via diffusion extracellular to periplasm (SERtex)
   L Serine [extra_organism] <=> L Serine [periplasm]
   Genes: phoE or ompF or ompN or ompC

208. shikimate transport via diffusion extracellular to periplasm (SKMtex)
   Shikimate [extra_organism] <=> Shikimate [periplasm]
   Genes: phoE or ompF or ompN or ompC

209. SO2 transport via diffusion extracellular to periplasm (SO2tex)
   sulfur dioxide [extra_organism] <=> sulfur dioxide [periplasm]
   Genes: phoE or ompF or ompN or ompC

210. sulfite transport via diffusion extracellular to periplasm (SO3tex)
   Sulfite [extra_organism] <=> Sulfite [periplasm]
   Genes: ompN or ompC or phoE or ompF

211. sulfate transport via diffusion extracellular to periplasm (SO4tex)
   Sulfate [extra_organism] <=> Sulfate [periplasm]
   Genes: phoE or ompF or ompN or ompC

212. spermidine transport via diffusion extracellular to periplasm (SPMDtex)
   Spermidine [extra_organism] <=> Spermidine [periplasm]
   Genes: phoE or ompF or ompN or ompC

213. succinate transport via diffusion extracellular to periplasm (SUCCtex)
   Succinate [extra_organism] <=> Succinate [periplasm]
   Genes: phoE or ompF or ompN or ompC

214. sucrose transport transport via diffusion extracellular to periplasm (SUCRtex)
   Sucrose [extra_organism] <=> Sucrose [periplasm]
   Genes: phoE or ompF or ompN or ompC

215. sulfoaceate transport via diffusion extracellular to periplasm (SULFACtex)
   sulfoacetate [extra_organism] <=> sulfoacetate [periplasm]
   Genes: phoE or ompF or ompN or ompC

216. Tartrate transport via diffusion extracellular to periplasm (TARTRtex)
   L tartrate [extra_organism] <=> L tartrate [periplasm]
   Genes: phoE or ompF or ompN or ompC

217. taurine transport via diffusion extracellular to periplasm (TAURtex)
   Taurine [extra_organism] <=> Taurine [periplasm]
   Genes: phoE or ompF or ompN or ompC

218. Thiocyanate transport via diffusion extracellular to periplasm (TCYNTtex)
   Thiocyanate CNS [extra_organism] <=> Thiocyanate CNS [periplasm]
   Genes: phoE or ompF or ompN or ompC

219. thymidine transport via diffusion extracellular to periplasm (THMDtex)
   Thymidine [extra_organism] <=> Thymidine [periplasm]
   Genes: phoE or ompF or ompN or ompC

220. Thiamine transport via diffusion extracellular to periplasm (THMtex)
   Thiamin [extra_organism] <=> Thiamin [periplasm]
   Genes: phoE or ompF or ompN or ompC

221. phospho L threonine transport via diffusion extracellular to periplasm (THRPtex)
   L Threonine O 3 phosphate [extra_organism] <=> L Threonine O 3 phosphate [periplasm]
   Genes: phoE or ompF or ompN or ompC

222. L threonine transport via diffusion extracellular to periplasm (THRtex)
   L Threonine [extra_organism] <=> L Threonine [periplasm]
   Genes: phoE or ompF or ompN or ompC

223. thymine transport via diffusion extracellular to periplasm (THYMtex)
   Thymine [extra_organism] <=> Thymine [periplasm]
   Genes: ompN or ompC or phoE or ompF

224. Trimethylamine N oxide transport via diffusion extracellular to periplasm (TMAOtex)
   Trimethylamine N oxide [extra_organism] <=> Trimethylamine N oxide [periplasm]
   Genes: phoE or ompF or ompN or ompC

225. Trimethylamine transport via diffusion extracellular to periplasm (TMAtex)
   trimethylamine [extra_organism] <=> trimethylamine [periplasm]
   Genes: phoE or ompF or ompN or ompC

226. trehalose transport via diffusion extracellular to periplasm (TREtex)
   Trehalose [extra_organism] <=> Trehalose [periplasm]
   Genes: phoE or ompF or ompN or ompC

227. L tryptophan transport via diffusion extracellular to periplasm (TRPtex)
   L Tryptophan [extra_organism] <=> L Tryptophan [periplasm]
   Genes: phoE or ompF or ompN or ompC

228. thiosulfate transport via diffusion extracellular to periplasm (TSULtex)
   Thiosulfate [extra_organism] <=> Thiosulfate [periplasm]
   Genes: phoE or ompF or ompN or ompC

229. tungstate transport via diffusion extracellular to periplasm (TUNGStex)
   tungstate [extra_organism] <=> tungstate [periplasm]
   Genes: ompC or ompN or phoE or ompF

230. tyramine transport via diffusion extracellular to periplasm (TYMtex)
   Tyramine [extra_organism] <=> Tyramine [periplasm]
   Genes: phoE or ompF or ompN or ompC

231. phopho L tyrosine transport via diffusion extracellular to periplasm (TYRPtex)
   Phosphotyrosine [extra_organism] <=> Phosphotyrosine [periplasm]
   Genes: phoE or ompF or ompN or ompC

232. L tyrosine transport via diffusion extracellular to periplasm (TYRtex)
   L Tyrosine [extra_organism] <=> L Tyrosine [periplasm]
   Genes: phoE or ompF or ompN or ompC

233. UDP N acetyl D glucosamine transport via diffusion extracellular to periplasm (UACGAMtex)
   UDP N acetyl D glucosamine [extra_organism] <=> UDP N acetyl D glucosamine [periplasm]
   Genes: phoE or ompF or ompN or ompC

234. UDP N acetyl D galactosamine transport via diffusion extracellular to periplasm (UDPACGALtex)
   UDP N acetyl D galactosamine [extra_organism] <=> UDP N acetyl D galactosamine [periplasm]
   Genes: phoE or ompF or ompN or ompC

235. UDPgalactose transport via diffusion extracellular to periplasm (UDPGALtex)
   UDPgalactose [extra_organism] <=> UDPgalactose [periplasm]
   Genes: phoE or ompF or ompN or ompC

236. UDP D glucuronate transport via diffusion extracellular to periplasm (UDPGLCURtex)
   UDP D glucuronate [extra_organism] <=> UDP D glucuronate [periplasm]
   Genes: phoE or ompF or ompN or ompC

237. UDPglucose transport via diffusion extracellular to periplasm (UDPGtex)
   UDPglucose [extra_organism] <=> UDPglucose [periplasm]
   Genes: phoE or ompF or ompN or ompC

238. UMP transport via diffusion extracellular to periplasm (UMPtex)
   UMP [extra_organism] <=> UMP [periplasm]
   Genes: ompF or ompN or ompC or phoE

239. uracil transport via diffusion extracellular to periplasm (URAtex)
   Uracil [extra_organism] <=> Uracil [periplasm]
   Genes: phoE or ompF or ompN or ompC

240. Urea transport via diffusion extracellular to periplasm (UREAtex)
   Urea [extra_organism] <=> Urea [periplasm]
   Genes: phoE or ompF or ompN or ompC

241. L valine transport via diffusion extracellular to periplasm (VALtex)
   L Valine [extra_organism] <=> L Valine [periplasm]
   Genes: phoE or ompF or ompN or ompC

242. xanthine transport via diffusion extracellular to periplasm (XANtex)
   Xanthine [extra_organism] <=> Xanthine [periplasm]
   Genes: phoE or ompF or ompN or ompC

243. XMP transport via diffusion extracellular to periplasm (XMPtex)
   Xanthosine 5 phosphate [extra_organism] <=> Xanthosine 5 phosphate [periplasm]
   Genes: phoE or ompF or ompN or ompC

244. xanthosine transport via diffusion extracellular to periplasm (XTSNtex)
   Xanthosine [extra_organism] <=> Xanthosine [periplasm]
   Genes: phoE or ompF or ompN or ompC

245. L xylulose transport via diffusion extracellular to periplasm (XYLUtex)
   L Xylulose [extra_organism] <=> L Xylulose [periplasm]
   Genes: phoE or ompF or ompN or ompC

246. D xylose transport via diffusion extracellular to periplasm (XYLtex)
   D Xylose [extra_organism] <=> D Xylose [periplasm]
   Genes: phoE or ompF or ompN or ompC

247. zinc Zn2 transport via diffusion extracellular to periplasm (Zn2tex)
   Zinc [extra_organism] <=> Zinc [periplasm]
   Genes: phoE or ompF or ompN or ompC